Text mining of the figure suggests these Homo sapiens genes: C5, TLR2, TIRAP, MYD88, RHOA

Caption: Antibactericidal mechanisms of C5a-TLR2 cross-talk induced by P. gingivalis in neutrophils. The C5aR-TLR2 cross-talk activated by P. gingivalis pili induced degradation of MyD88 in neutrophils. Without MyD88, the coassociation of C5aR-TLR2 promoted P. gingivalis infection through activation of the TIRAP-dependent PI3K signaling pathway, not only producing the inflammatory cytokine TNF-α but also blocking RhoA activation and actin polymerization to inhibit the maturation of phagosomes, thus blocking P. gingivalis phagocytosis.
Paper: Pathogenesis of Important Virulence Factors of Porphyromonas gingivalis via Toll-Like Receptors. Lu Jia, et al. Front Cell Infect Microbiol. 2019;9:262. PMC6657652, F6
Pathway figure: Antibactericidal mechanisms of C5a-TLR2 cross-talk induced by P
